Reaction: DNA adenine + H2O = DNA 4,6-diamino-5-formamidopyrimidine
Mass and charge balanced.
Compounds:
- DNA adenine (MNXM726873; keggC:C00821), C20H30N5O16P3*2, charge 0, SMILES [*][C@H]1C[C@H](OP(=O)(O)OC[C@H]2O[C@@H](N3C=NC4=C(N)N=CN=C43)C[C@@H]2OP(=O)(O)OC[C@H]2O[C@@H]([*])C[C@@H]2O)[C@@H](COP(=O)(O)O)O1
- H2O (WATER; mnx:WATER), H2O, charge 0, SMILES [H]O[H]
- DNA 4,6-diamino-5-formamidopyrimidine (MNXM731685; keggC:C04381), C20H32N5O17P3*2, charge 0, SMILES [*][C@H]1C[C@H](OP(=O)(O)OC[C@H]2O[C@@H](NC3=C(NC=O)C(N)=NC=N3)C[C@@H]2OP(=O)(O)OC[C@H]2O[C@@H]([*])C[C@@H]2O)[C@@H](COP(=O)(O)O)O1

The same reaction in each source database:
- KEGG: DNA 4,6-diamino-5-formamidopyrimidine <=> DNA adenine + H2O

Names: DNA-4,6-diamino-5-formamidopyrimidine C8-N9-lyase (cyclizing); purine imidazole-ring cyclase
EC numbers: 4.3.2.4 (purine imidazole-ring cyclase)
Source identifiers: KEGG R02960
MetaNetX MNXR147933
